# Right origin-binding protein (rob, b4396, UniProt P0ACI0)

Organism: Escherichia coli K-12 MG1655
General function: sequence-specific DNA binding transcription factor activity
Specific function: Binds to the right arm of the replication origin oriC of the chromosome. Rob binding may influence the formation of the nucleoprotein structure, required for oriC function in the initiation of replication.

## Gene Ontology
Function: sequence-specific DNA binding; sequence-specific DNA binding transcription factor activity